Regulator: (S)-3-hydroxyhexanoyl-CoA
Type: small molecule
Organism: Homo sapiens
Identifier: CHEBI:28276

Targets:
1. (S)-3-hydroxyhexanoyl-CoA (small molecule) up-regulates the quantity of 3-oxohexanoyl-CoA (small molecule) as its precursor. PMID 16176262